Feist2006_methanogenesis_OptiH2-CO2 (BioModels MODEL5662398146): Reactions with no subsystem (part 4 of 4)
Organism: Methanosarcina barkeri
602 reactions.

- S-Adenosyl-L-methionine + cobalt-precorrin 4 -> S-Adenosyl-L-homocysteine + cobalt-precorrin 5 + H+ in the cytosol. precorrin-4 C11-methyltransferase (EC 2.1.1.133), no gene assigned.
- S-Adenosyl-L-methionine + cobalt-precorrin 5 + H2O -> Acetaldehyde + S-Adenosyl-L-homocysteine + cobalt-precorrin 6 + H+ in the cytosol. precorrin-5 C1-methyltransferase (EC 2.1.1.-), no gene assigned.
- cobalt-precorrin 6 + H+ + NADPH -> cobalt-dihydro-precorrin 6 + NADP+ in the cytosol. precorrin-6A reductase (EC 1.3.1.54), no gene assigned.
- 2 S-Adenosyl-L-methionine + cobalt-dihydro-precorrin 6 -> 2 S-Adenosyl-L-homocysteine + CO2 + cobalt-precorrin 8 + H+ in the cytosol. precorrin-6Y C5 15-methyltransferase decarboxylating (EC 2.1.1.132), no gene assigned.
- cobalt-precorrin 8 <-> Cobyrinate in the cytosol. precorrin-8X methylmutase (EC 5.4.99.60), no gene assigned.
- S-Adenosyl-L-methionine + 2- 3-Carboxy-3-aminopropyl -L-histidine -> S-Adenosyl-L-homocysteine + 2- 3-Carboxy-3- methylammonio propyl -L-histidine + H+ in the cytosol. diphthine synthase (EC 2.1.1.98), no gene assigned.
- H2O + L-Methionine -> 2-Oxobutanoate + Methanethiol + Ammonium in the cytosol. methionine g-lyase (EC 4.4.1.11), no gene assigned.
- ATP + L-Methionine + tRNA Met -> AMP + L-Methionyl-tRNA Met + Diphosphate in the cytosol. Methionyl-tRNA synthetase (EC 6.1.1.10), no gene assigned.
- Co2+ + dihydrosirohydrochlorin -> cobalt-precorrin 2 + 3 H+ in the cytosol. sirohydrochlorin cobaltochelatase (EC 4.99.1.3), no gene assigned.
- dihydrosirohydrochlorin + NAD+ -> H+ + NADH + sirohydrochlorin in the cytosol. sirohydrochlorin dehydrogenase NAD (EC 1.3.1.76), no gene assigned.
- Fe2+ + sirohydrochlorin -> 3 H+ + Siroheme in the cytosol. sirohydrochlorin ferrochetalase (EC 4.99.1.4), no gene assigned.
- L-Alanine -> in the extracellular. L-Alanine exchange, no gene assigned.
- ATP + GDP <-> ADP + GTP in the cytosol. nucleoside-diphosphate kinase ATP:GDP (EC 2.7.4.6), no gene assigned.
- ATP + UDP <-> ADP + UTP in the cytosol. nucleoside-diphosphate kinase ATP:UDP (EC 2.7.4.6), no gene assigned.
- D-Glucose 1-phosphate + H+ + UTP -> Diphosphate + UDPglucose in the cytosol. UTP-glucose-1-phosphate uridylyltransferase irreversible (EC 2.7.7.64, 2.7.7.9), no gene assigned.
- UDPglucose -> glycogen + H+ + UDP in the cytosol. glycogen synthase UDPGlc, no gene assigned.
- glycogen + Phosphate -> D-Glucose 1-phosphate in the cytosol. glycogen phosphorylase, no gene assigned.
- D-Glucose 1-phosphate <-> D-Glucose 6-phosphate in the cytosol. _phosphoglucomutase (EC 5.4.2.2, 5.4.2.5, 5.4.2.8), no gene assigned.
- D-Glucose 6-phosphate -> 1D-myo-Inositol 1-phosphate in the cytosol. myo-Inositol-1-phosphate synthase (EC 5.5.1.4), no gene assigned.
- H2O + 1D-myo-Inositol 1-phosphate -> myo-Inositol + Phosphate in the cytosol. myo-inositol 1-phosphatase (EC 3.1.3.25), no gene assigned.
- myo-Inositol + NAD+ -> 2-Inosose + H+ + NADH in the cytosol. inositol 2-dehydrogenase (EC 1.1.1.18), no gene assigned.
- glycogen + H2O -> D-Glucose in the cytosol. glucan 1 4-alpha-glucosidase, no gene assigned.
- ADP + D-Glucose -> AMP + D-Glucose 6-phosphate + H+ in the cytosol. ADP-specific glucokinase, no gene assigned.
- H2O + 2 NAD+ + UDPglucose <-> 3 H+ + 2 NADH + UDP-D-glucuronate in the cytosol. UDPglucose 6-dehydrogenase, no gene assigned.
- UDPglucose <-> UDPgalactose in the cytosol. UDPglucose 4-epimerase (EC 5.1.3.2), no gene assigned.
- alpha-D-Galactose 1-phosphate + H+ + UTP <-> Diphosphate + UDPgalactose in the cytosol. galactose-1-phosphate uridylyltransferase (EC 2.7.7.10, 2.7.7.64), no gene assigned.
- H2O + UTP -> H+ + Phosphate + UDP in the cytosol. nucleoside-triphosphatase UTP (EC 3.1.3.2, 3.6.1.15, 3.6.1.39), no gene assigned.
- ATP + Ammonium + UTP -> ADP + CTP + 2 H+ + Phosphate in the cytosol. CTP synthase NH3 (EC 6.3.4.2), no gene assigned.
- Formaldehyde + H2O + NAD+ -> Formate + 2 H+ + NADH in the cytosol. aldehyde dehydrogenase formaldehyde NAD (EC 1.2.1.46), no gene assigned.
- CO2 + H2O <-> H+ + Bicarbonate in the cytosol. HCO3 equilibration reaction (EC 4.2.1.1), no gene assigned.
- Phenylacetic acid -> in the extracellular. Phenylacetic acid exchange, no gene assigned.
- D-Mannose 1-phosphate <-> D-Mannose 6-phosphate in the cytosol. _phosphomannomutase (EC 5.4.2.8), no gene assigned.
- monomethylamine -> in the extracellular. monomethylamine exchange, no gene assigned.
- 5-Methylthioadenosine + Phosphate -> 5-Methylthio-5-deoxy-D-ribose 1-phosphate + Adenine in the cytosol. 5 -methylthioadenosine phosphorylase (EC 2.4.2.28), no gene assigned.
- Adenine + H+ + H2O -> Hypoxanthine + Ammonium in the cytosol. adenine deaminase (EC 3.5.4.2), no gene assigned.
- ATP + H2O + magnesium + Protoporphyrin <-> ADP + 3 H+ + Magnesium protoporphyrin + Phosphate in the cytosol. Mg-protoporphyrin IX magnesium-lyase (EC 6.6.1.1), no gene assigned.
- nitrogen <-> in the extracellular. N2 exchange, no gene assigned.
- Thiamin -> in the extracellular. Thiamin exchange, no gene assigned.
- Nicotinate <-> in the extracellular. Nicotinate exchange, no gene assigned.
- methane -> in the extracellular. Methane exchange, no gene assigned.
- Methanethiol -> in the extracellular. Methanethiol exchange, no gene assigned.
- ATP + L-Leucine + tRNA Leu -> AMP + L-Leucyl-tRNA Leu + Diphosphate in the cytosol. Leucyl-tRNA synthetase (EC 6.1.1.4), no gene assigned.
- 2-Amino-4-hydroxy-6- erythro-1 2 3-trihydroxypropyl dihydropteridine triphosphate -> 6-Pyruvoyl-5 6 7 8-tetrahydropterin + Inorganic triphosphate in the cytosol. 6-pyruvoyltetrahydropterin synthase (EC 4.2.3.12), no gene assigned.
- magnesium -> in the extracellular. Mg exchange, no gene assigned.
- ATP + D-Ribose -> ADP + H+ + alpha-D-Ribose 5-phosphate in the cytosol. _ribokinase (EC 2.7.1.15), no gene assigned.
- alpha-D-Ribose 5-phosphate <-> D-Ribulose 5-phosphate in the cytosol. ribose-5-phosphate isomerase (EC 5.3.1.6), no gene assigned.
- D-Ribulose 5-phosphate <-> D-Xylulose 5-phosphate in the cytosol. ribulose 5-phosphate 3-epimerase (EC 5.1.3.1), no gene assigned.
- D-Ribulose 5-phosphate -> 3 4-dihydroxy-2-butanone 4-phosphate + Formate + H+ in the cytosol. 3 4-Dihydroxy-2-butanone-4-phosphate synthase (EC 4.1.99.12), no gene assigned.
- 4- 1-D-Ribitylamino -5-aminouracil + 3 4-dihydroxy-2-butanone 4-phosphate -> 6 7-Dimethyl-8- 1-D-ribityl lumazine + 2 H2O + Phosphate in the cytosol. riboflavin synthase (EC 2.5.1.78, 2.5.1.9), no gene assigned.
- 2 6 7-Dimethyl-8- 1-D-ribityl lumazine -> 4- 1-D-Ribitylamino -5-aminouracil + Riboflavin in the cytosol. riboflavin synthase (EC 2.5.1.9), no gene assigned.
- Riboflavin -> 5-hydroxybenzimidazole + unknown riboflavin degradation product in the cytosol. 5-hydroxybenzimidazole synthase, no gene assigned.
- alpha-D-Ribose 5-phosphate + Uracil <-> H2O + Pseudouridine 5 -phosphate in the cytosol. yUMP synthetase, no gene assigned.
- H2 <-> in the extracellular. H2 exchange, no gene assigned.
- Atrazine + H2O -> Chloride + H+ + Hydroxyatrazine in the cytosol. atrazine chlorohydrolase (EC 3.8.1.8), no gene assigned.
- Fe2+ -> in the extracellular. Fe2+ exchange, no gene assigned.
- Ethanolamine -> in the extracellular. Ethanolamine exchange, no gene assigned.
- 4-Methyl-5- 2-hydroxyethyl -thiazole + ATP -> 4-Methyl-5- 2-phosphoethyl -thiazole + ADP + H+ in the cytosol. hydroxyethylthiazole kinase (EC 2.7.1.50), no gene assigned.
- N- 6-Aminohexanoyl -6-aminohexanoate + H2O -> 2 6-Aminohexanoate in the cytosol. 6-aminohexanoate-dimer hydrolase (EC 3.5.1.46), no gene assigned.
- 4-Hydroxyphenylacetate -> in the extracellular. 4-Hydroxyphenylacetate exchange, no gene assigned.
- Dimethyl sulfide -> in the extracellular. Dimethyl sulfide exchange, no gene assigned.
- Phosphate <-> in the extracellular. Phosphate exchange, no gene assigned.
- ATP + H+ + NMN -> NAD+ + Diphosphate in the cytosol. nicotinamide-nucleotide adenylyltransferase (EC 2.7.7.1, 2.7.7.18), no gene assigned.
- nickel <-> in the extracellular. Ni2+ exchange, no gene assigned.
- Carbon monoxide -> in the extracellular. Carbon monoxide exchange, no gene assigned.
- ATP + H2O -> ADP + H+ + Phosphate in the cytosol. ATP maintenance requirement (EC 3.6.1.15, 3.6.1.3, 3.6.1.5), no gene assigned.
- 5 H+ + 3 NADH + Nitrite -> 2 H2O + 3 NAD+ + Ammonium in the cytosol. nitrite Reductase NADH (EC 1.7.1.15, 1.7.1.4), no gene assigned.
- 5 H+ + 3 NADPH + Nitrite -> 2 H2O + 3 NADP+ + Ammonium in the cytosol. nitrite Reductase NADPH (EC 1.7.1.4), no gene assigned.
- Oxidized glutathione + H+ + NADPH <-> 2 Reduced glutathione + NADP+ in the cytosol. glutathione oxidoreductase (EC 1.8.1.7), no gene assigned.
- 3-Carboxy-2-hydroxy-4-methylpentanoate <-> 2-Isopropylmaleate + H2O in the cytosol. 3-isopropylmalate dehydratase (EC 4.2.1.33), no gene assigned.
- FMN + H2O -> Phosphate + Riboflavin in the cytosol. acid phosphatase FMN, no gene assigned.
- Riboflavin -> in the extracellular. Riboflavin exchange, no gene assigned.
- 3-Carboxy-2-hydroxy-4-methylpentanoate + NAD+ -> 3-Carboxy-4-methyl-2-oxopentanoate + H+ + NADH in the cytosol. 3-isopropylmalate dehydrogenase (EC 1.1.1.85), no gene assigned.
- 3-Carboxy-4-methyl-2-oxopentanoate + H+ -> 4-Methyl-2-oxopentanoate + CO2 in the cytosol. 2-Oxo-4-methyl-3-carboxypentanoate decarboxylation (EC 1.1.1.85), no gene assigned.
- ATP + Co2+ + H2O + Hydrogenobyrinate a c diamide -> ADP + Cob II yrinate a c diamide + 2 H+ + Phosphate in the cytosol. _cobaltochelatase (EC 6.6.1.2), no gene assigned.
- dCMP + H+ + H2O <-> dUMP + Ammonium in the cytosol. dCMP deaminase (EC 3.5.4.12), no gene assigned.
- Glycine betaine -> in the extracellular. Glycine betaine exchange, no gene assigned.
- Ammonium <-> in the extracellular. Ammonia exchange, no gene assigned.
- Acetate -> in the extracellular. Acetate exchange, no gene assigned.
- Cobinamide -> in the extracellular. Cobinamide exchange, no gene assigned.
- 2-Amino-4-hydroxy-6- erythro-1 2 3-trihydroxypropyl dihydropteridine triphosphate + 3 H2O -> Dihydroneopterin + 2 H+ + 3 Phosphate in the cytosol. alkaline phosphatase Dihydroneopterin (EC 3.1.3.1), no gene assigned.
- Dihydroneopterin -> 6-hydroxymethyl dihydropterin + Glycolaldehyde in the cytosol. dihydroneopterin aldolase, no gene assigned.
- 6-hydroxymethyl dihydropterin + ATP -> 6-hydroxymethyl-dihydropterin pyrophosphate + AMP + H+ in the cytosol. 6-hydroxymethyl-dihydropterin pyrophosphokinase (EC 2.7.6.3), no gene assigned.
- 4-Aminobenzoate + 6-hydroxymethyl-dihydropterin pyrophosphate -> Dihydropteroate + Diphosphate in the cytosol. dihydropteroate synthase (EC 2.5.1.15), no gene assigned.
- Mn2+ -> in the extracellular. Mn2+ exchange, no gene assigned.
- trimethylamine -> in the extracellular. Trimethylamine exchange, no gene assigned.
- Fe3+ -> in the extracellular. Fe3+ exchange, no gene assigned.
- potassium -> in the extracellular. K+ exchange, no gene assigned.
- ATP + Cob I alamin-HBI + H+ -> Adenosylcobalamin-HBI + Inorganic triphosphate in the cytosol. cob I alamin-HBI adenosyltransferase, no gene assigned.
- -> Hydrogen sulfide in the extracellular. Hydrogen sulfide exchange, no gene assigned.
- ATP + D-Fructose -> ADP + D-Fructose 6-phosphate + H+ in the cytosol. hexokinase D-fructose:ATP (EC 2.7.1.1, 2.7.1.4), no gene assigned.
- Cob I alamin -> in the extracellular. Cob I alamin exchange, no gene assigned.
- H2O + Diphosphate -> H+ + 2 Phosphate in the cytosol. inorganic diphosphatase (EC 3.6.1.1), no gene assigned.
- Folate + NADPH -> 7 8-Dihydrofolate + NADP+ in the cytosol. folate reductase (EC 1.5.1.3), no gene assigned.
- Cadmium -> in the extracellular. Cadmium exchange, no gene assigned.
- Folate -> in the extracellular. Folate exchange, no gene assigned.
- Cytosine + H+ + H2O -> Ammonium + Uracil in the cytosol. Cytosine deaminase (EC 3.5.4.1), no gene assigned.
- Deoxyuridine + Phosphate <-> 2-Deoxy-D-ribose 1-phosphate + Uracil in the cytosol. deoxyuridine phosphorylase (EC 2.4.2.1, 2.4.2.2, 2.4.2.3), no gene assigned.
- Phosphate + Thymidine <-> 2-Deoxy-D-ribose 1-phosphate + Thymine in the cytosol. thymidine phosphorylase (EC 2.4.2.2, 2.4.2.4), no gene assigned.
- Glycine -> in the extracellular. Glycine exchange, no gene assigned.
- L-Valine -> in the extracellular. L-Valine exchange, no gene assigned.
- ATP + Thymidine -> ADP + dTMP + H+ in the cytosol. thymidine kinase ATP:thymidine (EC 2.7.1.145, 2.7.1.21), no gene assigned.
- Indole-3-acetate -> in the extracellular. Indole-3-acetate exchange, no gene assigned.
- Calcium -> in the extracellular. Calcium exchange, no gene assigned.
- Glycerol -> in the extracellular. Glycerol exchange, no gene assigned.
- ATP + NAD+ -> ADP + H+ + NADP+ in the cytosol. NAD kinase (EC 2.7.1.23), no gene assigned.
- AMP + ATP <-> 2 ADP in the cytosol. adenylate kinase (EC 2.7.4.3), no gene assigned.
- AMP + GTP <-> ADP + GDP in the cytosol. adentylate kinase GTP (EC 2.7.4.10, 2.7.4.4), no gene assigned.
- Sodium <-> in the extracellular. Sodium exchange, no gene assigned.
- Pyruvate -> in the extracellular. Pyruvate exchange, no gene assigned.
- Biotin -> in the extracellular. Biotin exchange, no gene assigned.
- Zinc -> in the extracellular. Zinc exchange, no gene assigned.
- ATP + Diphosphate -> ADP + Inorganic triphosphate in the cytosol. polyphosphate kinase, no gene assigned.
- ADP + Propanoyl phosphate <-> ATP + Propionate n-C3:0 in the cytosol. Propionate kinase (EC 2.7.2.15), no gene assigned.
- ATP + CoA + Propionate n-C3:0 -> AMP + Propanoyl-CoA + Diphosphate in the cytosol. acetyl-CoA synthase propionate (EC 6.2.1.17), no gene assigned.
- 4-Aminobenzoate <-> in the extracellular. 4-Aminobenzoate exchange, no gene assigned.
- R -Acetoin -> in the extracellular. R -Acetoin exchange, no gene assigned.
- L-Leucine -> in the extracellular. L-Leucine exchange, no gene assigned.
- 2 H+ + 2 Superoxide anion -> Hydrogen peroxide + O2 in the cytosol. superoxide dismutase (EC 1.15.1.1), no gene assigned.
- D-Gluconate -> in the extracellular. D-Gluconate exchange, no gene assigned.
- H2O <-> in the extracellular. H2O exchange, no gene assigned.
- 2-Carboxy-2 5-dihydro-5-oxofuran-2-acetate -> 5-Oxo-4 5-dihydrofuran-2-acetate + CO2 + H+ in the cytosol. 4-carboxymuconolactone decarboxylase (EC 4.1.1.44), no gene assigned.
- Co2+ <-> in the extracellular. Co2+ exchange, no gene assigned.
- Citrate -> in the extracellular. Citrate exchange, no gene assigned.
- 5 6-dihydrouracil + H2O -> N-Carbamoyl-beta-alanine + H+ in the cytosol. dihydropyrimidinase 5 6-dihydrouracil (EC 3.5.2.2), no gene assigned.
- 5 6-Dihydrothymine + H2O -> 3-Ureidoisobutyrate + H+ in the cytosol. dihydropyrimidinase dihydrothymine (EC 3.5.2.2), no gene assigned.
- unknown riboflavin degradation product -> in the extracellular. unknown riboflavin degradation product exchange, no gene assigned.
- 2 Hydrogen peroxide -> 2 H2O + O2 in the cytosol. _catalase (EC 1.11.1.21, 1.11.1.6), no gene assigned.
- Chloride -> in the extracellular. Chloride exchange, no gene assigned.
- GTP + 2 H2O -> Formate + H+ + triaminopyrimidine triphosphate in the cytosol. GTP cyclohydrolase III, no gene assigned.
- triaminopyrimidine triphosphate -> 7 8-dihydronepterin 2 :3 -cyclicphosphate + H2O + Diphosphate in the cytosol. triaminopyrimidine triphosphate phosphomutase, no gene assigned.
- 7 8-dihydronepterin 2 :3 -cyclicphosphate + H2O -> Dihydroneopterin monophosphate + H+ in the cytosol. 7 8-dihydronepterin 2 :3 -cyclicphosphate hydrolase, no gene assigned.
- Dihydroneopterin monophosphate + H2O -> Dihydroneopterin + Phosphate in the cytosol. Dihydroneopterin monophosphate dephosphorylase (EC 3.6.1, 3.6.1.-), no gene assigned.
- H2O + triaminopyrimidine triphosphate -> 2 5-Diamino-6-hydroxy-4- 5 -phosphoribosylamino -pyrimidine + H+ + Diphosphate in the cytosol. triaminopyrimidine triphosphate phosphorilase, no gene assigned.
- 2 5-Diamino-6-hydroxy-4- 5 -phosphoribosylamino -pyrimidine + H+ + NADH -> 2 5-diamino-6-ribitylamino-4 3H -pyrimidinone 5 -phosphate + NAD+ in the cytosol. 2 5-diamino-6-ribosylamino-4 3H -pyrimidinone 5 -phosphate reductase, no gene assigned.
- 2 5-diamino-6-ribitylamino-4 3H -pyrimidinone 5 -phosphate + H+ + H2O -> 5-Amino-6- 5 -phosphoribitylamino uracil + Ammonium in the cytosol. 2 5-diamino-6-ribitylamino-4 3H -pyrimidinone 5 -phosphate deaminase, no gene assigned.
- 5-Amino-6- 5 -phosphoribitylamino uracil + H2O -> 4- 1-D-Ribitylamino -5-aminouracil + Phosphate in the cytosol. pyrimidine phosphatase (EC 3.1.3.-, 3.1.3.104), no gene assigned.
- 2 5-Diamino-6-hydroxy-4- 5 -phosphoribosylamino -pyrimidine + H+ + NADPH -> 2 5-diamino-6-ribitylamino-4 3H -pyrimidinone 5 -phosphate + NADP+ in the cytosol. 2 5-diamino-6-ribosylamino-4 3H -pyrimidinone 5 -phosphate reductase nadph, no gene assigned.
- D-Glycerate 2-phosphate + ATP -> 2 3-Disphospho-D-glycerate + ADP + H+ in the cytosol. 2-phosphoglycerate kinase (EC 2.7.2.-), no gene assigned.
- 2 3-Disphospho-D-glycerate + ATP + H+ -> ADP + Cyclic 2 3-bisphospho-D-glycerate + Phosphate in the cytosol. cyclic 2 3-diphosphoglycerate synthase (EC 4.6.1.-), no gene assigned.
- Cyclic 2 3-bisphospho-D-glycerate + H2O -> 2 3-Disphospho-D-glycerate + 2 H+ in the cytosol. cyclic 2 3-diphosphoglycerate hydrolase, no gene assigned.
- 2 3-Disphospho-D-glycerate + H2O -> 3-Phospho-D-glycerate + Phosphate in the cytosol. Diphosphoglycerate phosphatase, no gene assigned.
- ATP + tRNA Tyr + L-Tyrosine -> AMP + Diphosphate + L-Tyrosyl-tRNA Tyr in the cytosol. tyrosyl-tRNA synthetase (EC 6.1.1.1), no gene assigned.
- ATP + H2O -> ADP + H+ + Phosphate in the cytosol. nucleoside-triphosphatase ATP (EC 3.6.1.15, 3.6.1.3, 3.6.1.5), no gene assigned.
- Sulfite <-> in the extracellular. Sulfite exchange, no gene assigned.
- GTP + H2O -> GDP + H+ + Phosphate in the cytosol. nucleoside-triphosphatase GTP (EC 3.6.1.15, 3.6.1.5, 3.6.5.1), no gene assigned.
- 4-Hydroxyphenylacetate + ATP + CoA -> AMP + 4-Hydroxyphenylacetyl-CoA + Diphosphate in the cytosol. phenylacetate-CoA ligase hydroxyphenylacetate (EC 6.2.1.-), no gene assigned.
- ATP + CoA + Indole-3-acetate -> AMP + S-2- indol-3-yl acetyl-CoA + Diphosphate in the cytosol. phenylacetate-CoA ligase indoleacetate, no gene assigned.
- ATP + L-Homoserine -> ADP + H+ + O-Phospho-L-homoserine in the cytosol. homoserine kinase (EC 2.7.1.39), no gene assigned.
- H2O + O-Phospho-L-homoserine -> Phosphate + L-Threonine in the cytosol. threonine synthase (EC 4.2.3.1), no gene assigned.
- ATP + L-Threonine -> ADP + H+ + L-Threonine O-3-phosphate in the cytosol. threonine-phosphate synthase, no gene assigned.
- H+ + L-Threonine O-3-phosphate -> D-1-Aminopropan-2-ol O-phosphate + CO2 in the cytosol. threonine-phosphate decarboxylase, no gene assigned.
- ATP + L-Threonine + tRNA Thr -> AMP + Diphosphate + L-Threonyl-tRNA Thr in the cytosol. Threonyl-tRNA synthetase (EC 6.1.1.3), no gene assigned.
- R -Pantothenate -> in the extracellular. R -Pantothenate exchange, no gene assigned.
- Cob I alamin -> Cobinamide + unknown degradation product of cbl1 for adocbl-HBI synthesis in the cytosol. cob I alamin degradation, no gene assigned.
- dimethylamine -> in the extracellular. Dimethylamine exchange, no gene assigned.
- Molybdate -> in the extracellular. Molybdate exchange, no gene assigned.
- L-Glutamate -> in the extracellular. L-Glutamate exchange, no gene assigned.
- H+ <-> in the extracellular. H+ exchange, no gene assigned.
- ATP + CoA + Phenylacetic acid -> AMP + Phenylacetyl-CoA + Diphosphate in the cytosol. phenylacetate-CoA ligase (EC 6.2.1.30), no gene assigned.
- GDP + H+ + D-Mannose 1-phosphate <-> GDP-D-mannose + Phosphate in the cytosol. mannose-1-phosphate guanylyltransferase GDP reversible, no gene assigned.
- GDP-D-mannose -> GDP-4-dehydro-6-deoxy-D-mannose + H2O in the cytosol. GDP-D-mannose dehydratase (EC 4.2.1.47), no gene assigned.
- GDP-4-dehydro-6-deoxy-D-mannose -> GDP-4-oxo-L-fucose in the cytosol. GDP-4-dehydro-6-deoxy-D-mannose epimerase (EC 5), no gene assigned.
- GDP-4-oxo-L-fucose + H+ + NADPH -> GDP-L-fucose + NADP+ in the cytosol. GDP-4-oxo-L-fucose reductase (EC 1.1.1.271), no gene assigned.
- ATP -> cAMP + Diphosphate in the cytosol. adenylate cyclase (EC 4.6.1.1), no gene assigned.
- H+ + Orotidine 5 -phosphate -> CO2 + UMP in the cytosol. orotidine-5 -phosphate decarboxylase (EC 4.1.1.23), no gene assigned.
- ATP + UMP <-> ADP + UDP in the cytosol. UMP kinase (EC 2.7.4.14, 2.7.4.22, 2.7.4.4), no gene assigned.
- ATP + UMP -> ADP + UDP in the cytosol. uridylate kinase UMP, no gene assigned.
- Cob I alamin-HBI -> in the extracellular. Cob I alamin-HBI exchange, no gene assigned.
- Cu2+ -> in the extracellular. Cu2+ exchange, no gene assigned.
- ATP + L-Isoleucine + tRNA Ile -> AMP + L-Isoleucyl-tRNA Ile + Diphosphate in the cytosol. Isoleucyl-tRNA synthetase (EC 6.1.1.5), no gene assigned.
- GTP + L-Lactate -> 2-phospho-L-lactate + GDP + H+ in the cytosol. 2-phospho-L-lactate synthase, no gene assigned.
- 2-phospho-L-lactate + GTP + H+ -> lactyl- 2 -diphospho- 5 -guanosine + Diphosphate in the cytosol. LPPG synthetase (EC 2.7.7.68), no gene assigned.
- L-Proline -> in the extracellular. L-Proline exchange, no gene assigned.
- S -2-Acetolactate -> in the extracellular. S -2-Acetolactate exchange, no gene assigned.
- L-Lysine -> in the extracellular. L-Lysine exchange, no gene assigned.
- ATP + tRNA Val + L-Valine -> AMP + Diphosphate + L-Valyl-tRNA Val in the cytosol. Valyl-tRNA synthetase (EC 6.1.1.9), no gene assigned.
- Thiosulfate -> in the extracellular. Thiosulfate exchange, no gene assigned.
- Urea -> in the extracellular. Urea exchange, no gene assigned.
- D-Glyceraldehyde -> in the extracellular. D-Glyceraldehyde exchange, no gene assigned.
- Sulfate -> in the extracellular. Sulfate exchange, no gene assigned.
- Sulfur -> in the extracellular. Sulfur exchange, no gene assigned.
- R -2 3-Dihydroxy-3-methylbutanoate -> 3-Methyl-2-oxobutanoate + H2O in the cytosol. dihydroxy-acid dehydratase 2 3-dihydroxy-3-methylbutanoate (EC 4.2.1.9), no gene assigned.
- ATP + L-Phenylalanine + tRNA Phe -> AMP + L-Phenylalanyl-tRNA Phe + Diphosphate in the cytosol. Phenylalanyl-tRNA synthetase (EC 6.1.1.20), no gene assigned.
- 2-Phosphoglycolate + H2O -> Glycolate + Phosphate in the cytosol. Phosphoglycolate phosphatase (EC 3.1.3.18), no gene assigned.
- Glycolaldehyde -> in the extracellular. Glycolaldehyde exchange, no gene assigned.
- Methanol -> in the extracellular. methanol exchange, no gene assigned.
- CO2 <-> in the extracellular. CO2 exchange, no gene assigned.
- L-Cysteine <-> in the extracellular. L-Cysteine exchange, no gene assigned.
- ATP + IDP <-> ADP + ITP in the cytosol. nucleoside-diphosphate kinase ATP:IDP (EC 2.7.4.6), no gene assigned.
- AMP + ITP <-> ADP + IDP in the cytosol. adentylate kinase ITP, no gene assigned.